Glycerolipid metabolism in Levilactobacillus brevis
Subsystem of Ankrah2021 - Genome scale metabolic model of Drosophila gut microbe Lactobacillus brevis (BioModels MODEL2002040005), a genome-scale metabolic model of Levilactobacillus brevis. It holds 5 reactions and 5 genes.

- 0.12 cis-Hexadec-2-enoyl-[acyl-carrier protein] + 0.32 cis-Octadec-2-enoyl-[acyl-carrier-protein] + 0.25 cyclopropanoyl octadecanoyl-[acyl-carrier protein] + Glycerol 3-phosphate + 0.26 Hexadecanoyl-[acyl-carrier protein] + 0.02 Octadecanoyl-[acyl-carrier protein] + 0.03 Tetradecanoyl-[acyl-carrier protein] => Acyl-carrier Protein + 0.01 1-Acyl-sn-glycerol 3-phosphate (Lb plantarum specific) in the cytoplasm. GAT1_LPL (EC 2.3.1.15), encoded by non-geneassociatedreaction.
- 0.12 cis-Hexadec-2-enoyl-[acyl-carrier protein] + 0.32 cis-Octadec-2-enoyl-[acyl-carrier-protein] + 0.01 1-Acyl-sn-glycerol 3-phosphate (Lb plantarum specific) + 0.25 cyclopropanoyl octadecanoyl-[acyl-carrier protein] + 0.26 Hexadecanoyl-[acyl-carrier protein] + 0.02 Octadecanoyl-[acyl-carrier protein] + 0.03 Tetradecanoyl-[acyl-carrier protein] => Acyl-carrier Protein + 0.01 phosphatidic acid (Lb plantarum specific) in the cytoplasm. AGAT_LPL (EC 2.3.1.51), encoded by LbDm2_0027.
- 0.01 Diglucosyl-diacylglycerol + 22.5 H+ + 0.25 Phospatidylglycerol (LPL specific) => 0.01 lipoteichoic acid (n=25, LPL specific) + 0.25 1,2-Diacylglycerol, LPL specific + 11.25 H2 in the cytoplasm. LTAS_LPL (EC 2.7.8.20), encoded by non-geneassociatedreaction.
- 0.01 1,2-Diacylglycerol, LPL specific + 2 UDP glucose => 0.01 Diglucosyl-diacylglycerol + 2 H+ + 2 UDP in the cytoplasm. DAGGT_LPL (EC 2.4.1.337), encoded by LbDm2_0891 and LbDm2_0892.
- ATP + 0.01 1,2-Diacylglycerol, LPL specific => ADP + H+ + 0.01 phosphatidic acid (Lb plantarum specific) in the cytoplasm. DAGK_LPL (EC 2.7.1.107), encoded by LbDm2_0090.